MIR449B (microRNA 449b)
Signalling relations curated in SPIKE. Organism: Homo sapiens.

- Downstream: MIR449B inhibits (-) CDK6 by mrna stability [ 0, PMID 18607543] [Wan 2011, PMID 21741842]
- Downstream: MIR449B inhibits (-) CDC25A by mrna stability [Wan 2011, PMID 21741842] [Yang 2009, PMID 19833767] [Wang 2009, PMID 19826040]